Compound-pathway network has 41 points and 151 lines
Esaxerenone Protects against Diabetic Cardiomyopathy via Inhibition of the Chemokine and PI3K-Akt Signaling Pathway. Ziyue Li, et al. Biomedicines. 2023 Dec;11(12). PMC10741975, F5

The compound-pathway network has 41 points and 151 lines. The targets are represented by pink squares, while the pathways are represented by 20 purple V-shapes. The sizes of the square nodes are arranged in degree values, from large to small

Possible Homo sapiens genes, matched automatically to the figure's text: MTOR, GSK3B, CDK4, STAT6, MAP3K14, CTSK, JAK3, PIK3CA, MAPK9, CXCR3, PIK3CD, CCR3, PIK3CB, CCR2, MAP3K5, TNF
